# (GlcNAc)1 (Man)1
KEGG glycan G00971

## Properties
- Mass: 383.4
- Composition: (GlcNAc)1 (Man)1

## Reactions
- G00595 + H2O <=> G00971 + D-Mannose (R08718, EC 3.2.1.24)

## Comment
- Same as: C20887

## Cross-references
- CCSD
- :
- 2316
- 12834
- 25030
- 27851
- 44948
- 46202
- GlyTouCan:
- G24464VD
- JCGGDB:
- JCGG-STR008423
